Pathway figure: Manipulations in the serotonin synthesis pathway
Paper: [11C]5-HTP and microPET are not suitable for pharmacodynamic studies in the rodent brain. Anniek KD Visser, et al. J Cereb Blood Flow Metab. 2014 Jan;34(1):118-125. PMC3887351, F1

Caption: Manipulations in the serotonin synthesis pathway. Serotonin (5-HT) synthesis takes place within neurons in the brain and cells in the periphery. Tryptophan (Trp) is the amino acid precursor of 5-HT, which is transported by the large amino acid transporter (LAT) over the blood–brain barrier. Within the neuron, Trp is hydroxylated by tryptophan hydroxylase (TPH), the rate-limiting enzyme in the synthesis pathway, to 5-HTP. In turn, 5-HTP is decarboxylated to 5-HT by AADC. 5-HT is transported into vesicles by the vesicular monoamine transporter. When these vesicles fuse with the synaptic membrane, 5-HT is released in the synaptic cleft and can be taken up by the serotonin transporter. Finally, 5-HT is metabolized to 5-HIAA by monoamine oxidase and transported out of the brain. [11C]5-HTP follows the same pathway as endogenous 5-HTP. Different treatments can be used to manipulate different aspects of the 5-HT synthesis pathway. In this study, we used a Trp low diet (Trp−diet) to deplete rats from the 5-HT precursor. Carbidopa was used to inhibit peripheral AADC, and NSD 1015 was used to inhibit both peripheral and central AADC. Para-chlorophenylalanine (PCPA) was used to inhibit TPH. The different kinetic modeling rates are represented in purple. Adjusted from Visser et al.
